Reaction: dTDP-L-oleandrose + Avermectin A1a aglycone <-> dTDP + Avermectin A1a monosaccharide (SABIO-RK)